# CG31523, CG31523 gene product from transcript CG31523-RB (Drosophila melanogaster)

Lipid-related gene in the LIPID MAPS Proteome Database (LMP008921). Gene ID 326148. UniProt Q95T98.

Synonyms: ['CG9798', 'Dmel\CG31523']
Map Location: 82B2-82B3
Catalytic Activity: A very-long-chain acyl-CoA + malonyl-CoA = CoA + a very-long-chain 3-oxoacyl-CoA + CO(2).
Similarity: Belongs to the ELO family.
GO function: fatty acid elongase activity (ISS)
GO process: fatty acid elongation (ISS)
GO component: integral component of membrane (IEA)
Domains: ELO family